4-fluorohexahydrosiladifenidol
Rattus norvegicus, Comparative Toxicogenomics Database, MeSH C058297

Effects on cell and tissue processes:
- 4-fluorohexahydrosiladifenidol inhibits the reaction [Acetylcholine results in increased positive regulation of vasoconstriction], in Umbilical Veins (PMID 27421582)
